Pin1rt1 (MGI:MGI:3649546)
Organism: Mus musculus
Type: Gene Ontology causal activity model

Annotated activities:
- Pin1rt1 has peptidyl-prolyl cis-trans isomerase activity [direct assay: PMID 17548053]